TGFB Signaling
Review: Targeting the Transforming Growth Factor-Beta Pathway in Ovarian Cancer. Brandon M. Roane, et al. Cancers (Basel). 2019 May;11(5):668. PMC6562901, F1

Overview of TGF-β Signaling. (A) Canonical Pathway: Signaling begins with binding of the TGF-β ligand on the TβRII which leads to the formation of a heteromeric complex with TβRI (1). This is translated to intracellular signaling through the kinase activity phosphorylating Smad2 protein (2). Smad3 is subsequently phosphorylated and binds to p-Smad2 (3). Together, phosphorylated Smad2/3 bind to Smad4 (4), and this protein complex is able to translocate (5) to within the nucleus and bind to genes responsive to TGF-β signaling to initiate transcription (6). (B) Non-Canonical Pathway: In a similar fashion, TGF-β ligand binding to cell surface receptors TβRI/II (1) can transmit signaling through the kinase activity (2) triggering other well-known pathways. Pathways involved in non-canonical TGF-β signaling include MAPK via the ERK (3) and JNK/p38 pathways (4) and the PI3K/AKT/mTOR pathway (5).

Possible Homo sapiens genes, matched automatically to the figure's text: SMAD2, SMAD3, MTOR, SMAD4
